Protoheme biosynthesis in Listeria innocua serovar 6a (strain ATCC BAA-680 / CLIP 11262)

Class: Porphyrin-containing compound metabolism

Member: Coproheme decarboxylase, gene chdC (lin2218), UniProt Q929Q6, EC 1.3.98.5
  Fe-coproporphyrin III + 2 H2O2 + 2 H(+) => heme b + 2 CO2 + 4 H2O [RHEA:56516]
  Fe-coproporphyrin III + H2O2 + H(+) => harderoheme III + CO2 + 2 H2O [RHEA:57940]
  harderoheme III + H2O2 + H(+) => heme b + CO2 + 2 H2O [RHEA:57944]
  Cofactors: Fe-coproporphyrin III
  Function: Involved in coproporphyrin-dependent heme b biosynthesis. Catalyzes the decarboxylation of Fe-coproporphyrin III (coproheme) to heme b (protoheme IX), the last step of the pathway. The reaction occurs in a stepwise manner with a three-propionate intermediate.
  Evidence for the pathway: by sequence model
Member: Coproporphyrin III ferrochelatase, gene cpfC (lin2314), UniProt Q929G2, EC 4.99.1.9
  coproporphyrin III + Fe(2+) => Fe-coproporphyrin III + 2 H(+) [RHEA:49572]
  Location: Cytoplasm
  Evidence for the pathway: by sequence model
